Pathway: nitrate reduction (assimilation)
Organism: Haemophilus influenzae (strain 86-028NP)

Class: Nitrogen metabolism

Member: Cytochrome c-552, gene nrfA (NTHI1230), UniProt Q4QLL8, EC 1.7.2.2
  6 Fe(III)-[cytochrome c] + NH4(+) + 2 H2O = 6 Fe(II)-[cytochrome c] + nitrite + 8 H(+) [RHEA:13089]
  Cofactors: Ca(2+), heme c
  Location: Periplasm
  Function: Catalyzes the reduction of nitrite to ammonia, consuming six electrons in the process.
  Evidence for the pathway: by sequence model
